Curated chemical-gene interactions, Comparative Toxicogenomics Database
Organism: Rattus norvegicus

The compound results in decreased expression of mRNA:
- Cldn4, Cxcl15, Il1b, Il6, Ocln (PMID 30003487)
- Irs2 (PMID 30090575)

The compound results in increased expression of mRNA:
- Gpx2, Nfe2l2, Tnf (PMID 30003487)
- Cyp2b1 (PMID 36356836)

The compound metabolite results in decreased activity of protein:
- Ache, Bche (PMID 33497710)

The compound results in decreased activity of protein:
- Ache (PMID 15793557)

The compound results in decreased expression of protein:
- Cxcl15 (PMID 30003487)

The compound results in increased expression of protein:
- Tnf (PMID 30003487)

Interactions in context:
- Vitamin E inhibits the reaction [the compound results in decreased expression of CLDN4 mRNA] (PMID 30003487)
- Vitamin E inhibits the reaction [the compound results in increased expression of GPX2 mRNA] (PMID 30003487)
- Vitamin E inhibits the reaction [the compound results in decreased expression of IL6 mRNA] (PMID 30003487)
- Vitamin E inhibits the reaction [the compound results in decreased expression of OCLN mRNA] (PMID 30003487)
- Vitamin E inhibits the reaction [the compound results in increased expression of TNF protein] (PMID 30003487)

Effects on cell and tissue processes:
- the compound metabolite results in decreased carboxylesterase activity, in Liver (PMID 33497710)
- the compound metabolite results in decreased carboxylesterase activity, in Serum (PMID 33497710)
- the compound results in decreased cholesterol homeostasis, in Serum (PMID 30090575)
- [the compound results in decreased cholesterol homeostasis] which results in decreased abundance of Cholesterol, HDL, in Serum (PMID 30090575)
- [the compound results in decreased cholesterol homeostasis] which results in increased abundance of Cholesterol, in Serum (PMID 30090575)
- Vitamin E inhibits the reaction [the compound results in decreased cholesterol homeostasis], in Serum (PMID 30090575)
- Vitamin E inhibits the reaction [[the compound results in decreased cholesterol homeostasis] which results in decreased abundance of Cholesterol, HDL], in Serum (PMID 30090575)
- Vitamin E inhibits the reaction [[the compound results in decreased cholesterol homeostasis] which results in increased abundance of Cholesterol], in Serum (PMID 30090575)
- the compound results in decreased glucose homeostasis, in Serum (PMID 30090575)
- [the compound results in decreased glucose homeostasis] which results in increased abundance of Blood Glucose, in Serum (PMID 30090575)
- Vitamin E inhibits the reaction [the compound results in decreased glucose homeostasis], in Serum (PMID 30090575)
- Vitamin E inhibits the reaction [[the compound results in decreased glucose homeostasis] which results in increased abundance of Blood Glucose], in Serum (PMID 30090575)
- the compound results in decreased glutathione biosynthetic process, in Jejunum (PMID 30003487)
- the compound results in decreased glutathione biosynthetic process, in Ileum (PMID 30003487)
- Vitamin E inhibits the reaction [the compound results in decreased glutathione biosynthetic process], in Jejunum (PMID 30003487)
- the compound results in increased lipid catabolic process, in Jejunum (PMID 30003487)
- the compound results in increased positive regulation of hexokinase activity, in Liver (PMID 30090575)
- Vitamin E inhibits the reaction [the compound results in increased positive regulation of hexokinase activity], in Liver (PMID 30090575)
- the compound affects regulation of glycogen metabolic process, in Liver (PMID 30090575)
- the compound affects regulation of glycogen metabolic process, in Muscle, Skeletal (PMID 30090575)
- [the compound affects regulation of glycogen metabolic process] which results in decreased abundance of Glycogen, in Liver (PMID 30090575)
- [the compound affects regulation of glycogen metabolic process] which results in decreased abundance of Glycogen, in Muscle, Skeletal (PMID 30090575)
- Vitamin E inhibits the reaction [the compound affects regulation of glycogen metabolic process], in Liver (PMID 30090575)
- Vitamin E inhibits the reaction [the compound affects regulation of glycogen metabolic process], in Muscle, Skeletal (PMID 30090575)
- Vitamin E inhibits the reaction [[the compound affects regulation of glycogen metabolic process] which results in decreased abundance of Glycogen], in Liver (PMID 30090575)
- Vitamin E inhibits the reaction [[the compound affects regulation of glycogen metabolic process] which results in decreased abundance of Glycogen], in Muscle, Skeletal (PMID 30090575)

Compound: phoxim (MeSH C003135)
